Regulation of signaling by CBL

Organism: Homo sapiens
Source: Reactome R-HSA-912631

Cbl is an E3 ubiquitin-protein ligase that negatively regulates signaling pathways by targeting proteins for ubiquitination and proteasomal degradation (Rao et al. 2002). Cbl negatively regulates PI3K via this mechanism (Dufour et al. 2008). The binding of Cbl to the p85 subunit of PI3K is mediated at least in part by tyrosine phosphorylation at Y731 (Dufour et al. 2008). Fyn and the related kinases Hck and Lyn are known to be associated with Cbl (Anderson et al. 1997, Hunter et al. 1999). Fyn is proven capable of Cbl Y731 phosphorylation (Hunter et al. 1999).The association of Fyn and Cbl has been described as constitutive (Hunter et al. 1999). CBL further associates with the p85 subunit of PI3K (Hartley et al. 1995, Anderson et al. 1997, Hunter et al. 1997), this also described as constitutive and mediated by the SH3 domain of p85. Binding of the SH2 domain of p85 to a specific phosphorylation site in Cbl is postulated to explain the the increase in Cbl/p85 association seen in activated cells (Panchamoorthy et al 1996) which negatively regulates PI3K activity (Fang et al. 2001). The negative effect of increased Cbl-PI3K interaction is mediated by Y731 of Cbl. Cbl binding increases PI3K ubiquitination and proteasome degradation (Dufour et al. 2008).
Cbl is constitutively associated with Grb in resting hematopoietic cells (Anderson et al. 1997, Odai et al. 1995, Park et al. 1998, Panchamoorthy et al. 1996). Both the SH2 and SH3 domains of Grb2 are involved. Cbl has 2 distinct C-terminal domains, proximal and distal. The proximal domain binds Grb2 in resting and stimulated cells, and in stimulated cells also binds Shc. The distal domain binds the adaptor protein CRKL. Tyrosine phosphorylation of Cbl in response to IL-3 releases the SH3 domain of Grb2 which then is free to bind other molecules (Park et al. 1998). Cbl is tyrosine phosphorylated in response to many cytokines including IL-3, IL-2 (Gesbert et al. 1998) and IL-4 (Ueno et al. 1998).
References, PMID: 9890970, 7537740, 8995358, 18374639, 7629144, 8621719, 9414268, 9461587, 11526404, 9590251, 11994499

Parent pathway: Interleukin-3, Interleukin-5 and GM-CSF signaling

Steps in order:

Step 1. CBL, GRB2, FYN and PI3K p85 subunit are constitutively associated
Equation: CBL + GRB2-1 + FYN-like kinases + p85-containing Class 1A PI3Ks => FYN-like kinases:CBL:GRB2:p85-containing Class 1A PI3Ks
Compartment: cytosol
Cbl is constitutively associated with Grb2 in resting hematopoietic cells (Anderson et al. 1997, Odai et al. 1995, Park et al. 1998, Panchamoorthy et al. 1996). Both the SH2 and SH3 domains of Grb2 are involved. Cbl has 2 distinct C-terminal domains, proximal and distal. The proximal domain binds Grb2 in resting and stimulated cells, and in stimulated cells also binds Shc. The distal domain can bind the adaptor protein CRKL.
Tyrosine phosphorylation of Cbl in response to IL-3 releases the SH3 domain of Grb2 which then is free to bind other molecules (Park et al. 1998).
Cbl also associates with Fyn (Anderson et al. 1997) and the related kinases Hck and Lyn (Hunter et al. 1999). Binding studies indicate that this binding is independent of the phosphorylation state of Cbl; The association of Fyn with Cbl has been described as constitutive (Hunter et al. 1999).
Cbl further associates with the p85 subunit of PI3K (Hartley et al. 1995, Anderson et al. 1997, Hunter et al. 1997), this is also described as constitutive and is mediated by the SH3 domain of p85 (Hunter et al. 1997).
Where:
  FYN-like kinases = any of Fyn, Hck-1, LYN, SYK, YES1
  p85-containing Class 1A PI3Ks = any of PI3K alpha, PI3K beta, PI3K delta
  PI3K alpha = complex of PIK3CA, PI3K-regulatory subunits
  PI3K-regulatory subunits = any of PIK3R1, PIK3R2, PIK3R3
  PI3K beta = complex of PI3K-regulatory subunits, PIK3CB
  PI3K delta = complex of PI3K-regulatory subunits, PIK3CD
  FYN-like kinases:CBL:GRB2:p85-containing Class 1A PI3Ks = complex of CBL, GRB2-1, FYN-like kinases, p85-containing Class 1A PI3Ks
References, PMID: 7537740, 9890970, 8995358, 7629144, 8621719, 9259313, 9590251
Next: step 2

Step 2. CBL is tyrosine phosphorylated
Equation: FYN-like kinases:CBL:GRB2:p85-containing Class 1A PI3Ks + 3 ATP => 3 ADP + FYN-like kinases:p(Y731)-CBL:GRB2:p85-containing Class 1A PI3Ks
Compartment: cytosol
Catalysed by: FYN-like kinases:CBL:GRB2:p85-containing Class 1A PI3Ks, protein tyrosine kinase activity (active unit: Fyn) (EC 2.7.10.2)
Cbl is tyrosine phosphorylated following stimulation with IL-3 (Anderson et al. 1997) and GM-CSF (Odai et al. 1995). Cbl may be phosphorylated prior to this IL-3 stimulated tyrosyl phosphorylation (Park et al. 1998). The kinase responsible for Cbl phosphorylation may be dependent on cell type; Fyn is demonstrated to have the ability to phosphorylate Cbl (Hunter et al. 1999), other candidates include Hck, Lyn (Hunter et al. 1999) and Syk (Park et al. 1998).
Tyrosines 700, 731 and 774 are the major sites of Cbl phosphorylation by non-receptor protein tyrosine kinases, with none showing any particular specificity for sites (Tsygankov et al. 2001). Fyn was observed to be constitutively associated with Cbl in lysates of several different cell types including the interleukin-3-dependent murine myeloid cell line 32Dcl3, and the prolactin-dependent rat thymoma cell line Nb2. Cbl phosphorylation at Y731 is postulated to provide an additional interaction between Cbl and the SH2 domain of p85-PI3K (Hunter et al. 1999). Cbl-p85 association increases in activated cells (Panchamoorthy et al. 1996). Expression of a Cbl Y731F mutant which abolishes binding of Cbl to p85 markedly increased levels of p85-PI3K (Dufour et al. 2008). Cbl-p85 binding negatively regulates PI3K activity (Fang et al. 2001); Cbl phosphorylation increased PI3K ubiquitination and proteasome degradation (Dufour et al. 2008). Cbl association with members of the Crk family is mediated by phosphorylation of Y700 and Y774 (Andoniou et al. 1996), binding with Vav is mediated by Y770 (Marengere et al 1997).
Where:
  FYN-like kinases:p(Y731)-CBL:GRB2:p85-containing Class 1A PI3Ks = complex of GRB2-1, p(Y700,731,774)-CBL, FYN-like kinases, p85-containing Class 1A PI3Ks
  p(Y700,731,774)-CBL: with O4'-phospho-L-tyrosine at 731, O4'-phospho-L-tyrosine at 700, O4'-phospho-L-tyrosine at 774
References, PMID: 9200440, 7537740, 9890970, 8995358, 11607840, 18374639, 8649859, 9525940, 9590251
Next: step 7, step 3, step 6, step 5

Step 3. CBL binds CRK
Equation: CRK, CRKL + p(Y700,731,774)-CBL => p(Y700,731,774)-CBL:CRK
Compartment: cytosol
The Crk adapter protein family is comprised of Crk-I and Crk-II, alternatively spliced products of a single gene with differing biological functions, and Crk-L, a distinct Crk-like gene product. Cbl is the dominant phosphoprotein associated with Crk in activated lymphocytes. In vitro binding indicates that the Crk SH2 domain binds Y774 of Cbl (Reedquist et al. 1996), leaving the SH3 domain of Crk free to interact with other SH3 domain-associated proteins.
Where:
  CRK, CRKL = any of crkL, CRK
  p(Y700,731,774)-CBL:CRK = complex of CRK, CRKL, p(Y700,731,774)-CBL
References, PMID: 8649859, 8626543
Next: step 4

Step 4. CBL:CRKL binds RAPGEF1
Equation: RAPGEF1 + p(Y700,731,774)-CBL:CRK => p(Y700,731,774)-CBL:CRK:RAPGEF1
Compartment: cytosol
Cbl has been identified in ternary complexes with CRKL and C3G (RAPGEF1)(Reedquist et al. 1996) a Rap1 GEF, suggesting a role for Cbl in linking cytokine stimulation to Rap1 activation. Consistent with this, stimulation of NB-4 promyelocytic cells by IFN-gamma causes tyrosine phosphorylation and association of Cbl with CRKL followed by activation of Rap1 (Alsayed et al. 2000) and tyrosine phosphorylation of Cbl and its association with CRKL correlated with an increase in Rap 1 activity in anergic T cells (Boussiotis et al. 1997).
Where:
  p(Y700,731,774)-CBL:CRK:RAPGEF1 = complex of RAPGEF1, p(Y700,731,774)-CBL:CRK
References, PMID: 8626543, 9311917, 10657627

Step 5. CBL binds VAV
Equation: VAV1 + p(Y700,731,774)-CBL => p(Y700,731,774)-CBL:VAV1
Compartment: cytosol
Cbl and Vav interact in thymocytes and peripheral T cells (Marengere et al. 1997). Cbl phosphorylated at Y700 binds Vav1 in 293T cells, leading to Vav ubiquitinylation and proteolytic degradation.
Where:
  p(Y700,731,774)-CBL:VAV1 = complex of VAV1, p(Y700,731,774)-CBL
References, PMID: 9200440, 12881521

Step 6. CBL ubiquitinates PI3K
Equation: FYN-like kinases:p(Y731)-CBL:GRB2:p85-containing Class 1A PI3Ks + K48-polyubiquitin => FYN-like kinases:p(Y731)-CBL:GRB2:Ubiquitinated p85-containing Class 1A PI3Ks
Compartment: cytosol
Cbl is an E3 ubiquitin-protein ligase that negatively regulates signaling pathways by targeting proteins for ubiquitination and proteasomal degradation (Rao et al. 2002). Cbl-B targets PI3K for ubiquitination and degradation in T cells (Fang et al. 2000). Similarly, Cbl activation by tyrosine phosphorylation increases PI3K ubiquitination and proteasomal degradation (Dufour et al. 2008).
Where:
  FYN-like kinases:p(Y731)-CBL:GRB2:Ubiquitinated p85-containing Class 1A PI3Ks = complex of GRB2-1, K63polyUb-p85-containing Class 1A PI3Ks, p(Y700,731,774)-CBL, FYN-like kinases
  K63polyUb-p85-containing Class 1A PI3Ks = any of K63polyUb-PI3K alpha, K63polyUb-PI3K beta, K63polyUb-PI3K delta
  K63polyUb-PI3K alpha = complex of PIK3CA, K63polyUb-PI3K-regulatory subunits
  K63polyUb-PI3K-regulatory subunits = any of K63polyUb-PIK3R1, K63polyUb-PIK3R2, K63polyUb-PIK3R3
  K63polyUb-PIK3R1: with ubiquitinylated lysine
  K63polyUb-PIK3R2: with ubiquitinylated lysine
  K63polyUb-PIK3R3: with ubiquitinylated lysine
  K63polyUb-PI3K beta = complex of PIK3CB, K63polyUb-PI3K-regulatory subunits
  K63polyUb-PI3K delta = complex of K63polyUb-PI3K-regulatory subunits, PIK3CD
References, PMID: 11087752, 18374639, 11994499

Step 7. CBL binds B-cell linker protein
Equation: BLNK + p(Y700,731,774)-CBL => B-cell linker protein:p(Y700,731,774)-CBL
Compartment: cytosol
Cbl binds B-cell linker protein, a molecular scaffold bridging Syk to downstream signaling pathways by recruiting signaling molecules, such as Btk, phospholipase C gamma 2, Vav, and Grb2 to the cell membrane to form a signalosome complex. Cbl is believed to negatively regulate signaling from this complex. Consistent with this, Cbl inactivation reverses a number of critical defects in early B cell differentiation seen in BLNK-deficient mice (Song et al. 2007).
Where:
  B-cell linker protein:p(Y700,731,774)-CBL = complex of BLNK, p(Y700,731,774)-CBL
References, PMID: 17202354

Genes (18): BLNK, CBL, CRK, CRKL, FYN, GRB2, HCK, LYN, PIK3CA, PIK3CB, PIK3CD, PIK3R1, PIK3R2, PIK3R3, RAPGEF1, SYK, VAV1, YES1